A drug

Properties:
Formula: C14H20N2O2
Exact mass: 248.1525
Mol weight: 248.32

Efficacy:
Antiarrhythmic, Antihypertensive, Vasodilator, beta-Adrenergic receptor antagonist

Diseases:
Hypertension

Targets:
ADRB

Pathways of the targets:
Neuroactive ligand-receptor interaction (hsa04080)
Adrenergic signaling in cardiomyocytes (hsa04261)

Metabolism:
Enzyme: CYP2D6
Transporter: SLC22A2

Class:
Cardiovascular agent
DG01466  Adrenergic receptor antagonist
DG01464  beta-Adrenergic receptor antagonist (Beta blocker)
DG01653  Antiarrhythmics
DG01806  Class II antiarrhythmic agent
DG03231  Antihypertensive
Metabolizing enzyme substrate
DG01644  CYP2D6 substrate
Transporter substrate
DG02854  SLC22A2 substrate

The drug described above: Pindolol (JP19/USP/INN)
KEGG drug D00513
Also called: Blocklin-L (TN); Carvisken (TN); Visken (TN)

Classification:
Anatomical Therapeutic Chemical (ATC) classification > C CARDIOVASCULAR SYSTEM > C07 BETA BLOCKING AGENTS > C07A BETA BLOCKING AGENTS > C07AA Beta blocking agents, non-selective > C07AA03 Pindolol
USP drug classification > Cardiovascular Agents > Beta-adrenergic Blocking Agents > Beta-adrenergic Blocking Agents, Other > Pindolol
Drug groups > Cardiovascular agent > DG01466  Adrenergic receptor antagonist > DG01464  beta-Adrenergic receptor antagonist (Beta blocker)
Drug groups > Cardiovascular agent > DG01653  Antiarrhythmics > DG01806  Class II antiarrhythmic agent
Drug groups > Cardiovascular agent > DG03231  Antihypertensive
Drug groups > Metabolizing enzyme substrate > DG01644  CYP2D6 substrate
Drug groups > Transporter substrate > DG02854  SLC22A2 substrate
Target-based classification of drugs > G Protein-coupled receptors > Rhodopsin family > Adrenaline > ADRB
Drugs listed in the Japanese Pharmacopoeia > Chemicals
Drug metabolizing enzymes and transporters [br08309.html] > Drug metabolizing enzymes
Drug metabolizing enzymes and transporters [br08309.html] > Drug transporters

Comment:
Propranolol derivative
Same as: C07445
ATC code: C07AA03
Product: D00513<US>

Cross-references:
CAS: 13523-86-9
PubChem: 7847579
ChEBI: 8214
LigandBox: D00513
J-GLOBAL: J3.439H
